A KEGG ortholog group

[Reactions catalysed]
- (S)-Reticuline + [Reduced NADPH---hemoprotein reductase] + Oxygen <=> 1,2-Dehydroreticuline + [Oxidized NADPH---hemoprotein reductase] + 2 H2O (R03833)
- (R)-Reticuline + NADP+ <=> 1,2-Dehydroreticuline + NADPH (R04695)

[Pathways]
- Isoquinoline alkaloid biosynthesis (map00950)
- Metabolic pathways (map01100)
- Biosynthesis of secondary metabolites (map01110)

[Modules]
- Morphine biosynthesis, (S)-reticuline => morphine (M00944)

[Functional classification]
- Enzymes > 1. Oxidoreductases > 1.5  Acting on the CH-NH group of donors > 1.5.1  With NAD+ or NADP+ as acceptor > 1.5.1.27  1,2-dehydroreticulinium reductase (NADPH)
- Enzymes > 1. Oxidoreductases > 1.14  Acting on paired donors, with incorporation or reduction of molecular oxygen > 1.14.19  With oxidation of a pair of donors resulting in the reduction of O2 to two molecules of water > 1.14.19.54  1,2-dehydroreticuline synthase

Name of this ortholog: 1,2-dehydroreticuline synthase/reductase
KEGG ortholog K22093
Symbol: REPI
EC: 1.14.19.54, 1.5.1.27

[References]
- Farrow SC et al. Stereochemical inversion of (S)-reticuline by a cytochrome P450 fusion in opium poppy. Nat Chem Biol 11:728-32 (2015) doi:10.1038/nchembio.1879
